APRT: innate immunity interactions
Curated in InnateDB. Organism: Homo sapiens.

APP physically associates with APRT (physical association). protein array, PMID 21832049